# ERCC5
Organism: Homo sapiens
Identifier: P28715
Protein name: DNA excision repair protein ERCC-5

Regulation collected from pathway and interaction resources:
- ERCC6 (Chimeric ERCC6-PGBD3 protein) activates ERCC5 [DIP, HINT, HPRD, Lit-BM-17, SPIKE, Wang; PMID 8652557, 16246722, 16916636, 16713569]
- ERCC6 (DNA excision repair protein ERCC-6) activates ERCC5 [DIP, HINT, HPRD, Lit-BM-17, SPIKE, Wang; PMID 8652557, 16246722, 16916636, 16713569]
- RAD23B (Lysine-specific demethylase RAD23B) activates ERCC5 [SIGNOR; PMID 24086043]
- Signalling regulators without a cited paper, each activates ERCC5: ERCC8, XAB2, XPA [Wang]
- CEBPG (CCAAT/enhancer-binding protein gamma) induces transcription of ERCC5 [ExTRI, NTNU.Curated; PMID 17893230]
- E2F1 (Transcription factor E2F1) induces transcription of ERCC5 [ExTRI, NTNU.Curated, TRRUST, DoRothEA confidence D; PMID 17893230]
- FOXP3 (Forkhead box protein P3) regulates transcription of ERCC5 [HTRIdb; PMID 20554955]
- YY1 (Transcriptional repressor protein YY1) induces transcription of ERCC5 [ExTRI, NTNU.Curated, TRRUST, DoRothEA confidence D; PMID 17893230]
- Binding partners, no direction known: EWSR1 [HPRD, SPIKE; PMID 16713569]; NTHL1 [BioGRID, HINT, HPRD, SPIKE; PMID 15358233, 9927729, 16713569]

Intercellular roles and location: intracellular